An enzyme

## Reaction
  (1) 5beta-cholestane-3alpha,7alpha-diol + [reduced NADPH---hemoprotein reductase] + O2 = 5beta-cholestane-3alpha,7alpha,12alpha-triol + [oxidized NADPH---hemoprotein reductase] + H2O
  (2) 7alpha-hydroxycholest-4-en-3-one + [reduced NADPH---hemoprotein reductase] + O2 = 7alpha,12alpha-dihydroxycholest-4-en-3-one + [oxidized NADPH---hemoprotein reductase] + H2O
  (3) chenodeoxycholate + [reduced NADPH---hemoprotein reductase] + O2 = cholate + [oxidized NADPH---hemoprotein reductase] + H2O

## Reactions in KEGG
  3alpha,7alpha-Dihydroxy-5beta-cholestane + [Reduced NADPH---hemoprotein reductase] + Oxygen <=> 3alpha,7alpha,12alpha-Trihydroxy-5beta-cholestane + [Oxidized NADPH---hemoprotein reductase] + H2O (R07204)
  7alpha-Hydroxycholest-4-en-3-one + [Reduced NADPH---hemoprotein reductase] + Oxygen <=> 4-Cholesten-7alpha,12alpha-diol-3-one + [Oxidized NADPH---hemoprotein reductase] + H2O (R04826)
  Chenodeoxycholate + [Reduced NADPH---hemoprotein reductase] + Oxygen <=> Cholic acid + [Oxidized NADPH---hemoprotein reductase] + H2O (R12550)

## Substrates
  5beta-cholestane-3alpha,7alpha-diol; [reduced NADPH---hemoprotein reductase]; O2; 7alpha-hydroxycholest-4-en-3-one; chenodeoxycholate

## Products
  5beta-cholestane-3alpha,7alpha,12alpha-triol; [oxidized NADPH---hemoprotein reductase]; H2O; 7alpha,12alpha-dihydroxycholest-4-en-3-one; cholate

## Pathways
  Primary bile acid biosynthesis (map00120)
  Metabolic pathways (map01100)

The enzyme described above: 5beta-cholestane-3alpha,7alpha-diol 12alpha-hydroxylase
EC 1.14.14.139
Class: Oxidoreductases > Acting on paired donors, with incorporation or reduction of molecular oxygen > With reduced flavin or flavoprotein as one donor, and incorporation of one atom of oxygen into the other donor
Systematic name: 5beta-cholestane-3alpha,7alpha-diol,[reduced NADPH---hemoprotein reductase]:oxygen oxidoreductase (12alpha-hydroxylating)
Also called: 5beta-cholestane-3alpha,7alpha-diol 12alpha-monooxygenase; sterol 12alpha-hydroxylase (ambiguous); CYP8B1; cytochrome P450 8B1; 7alpha-hydroxycholest-4-en-3-one 12alpha-hydroxylase; 7alpha-hydroxy-4-cholesten-3-one 12alpha-monooxygenase; chenodeoxycholate 12alpha monooxygenase

## Comment
  A cytochrome P-450 (heme-thiolate) protein found in mammals. This is the key enzyme in the biosynthesis of the bile acid cholate. The enzyme can also hydroxylate 5beta-cholestane-3alpha,7alpha-diol at the 25 and 26 position, but to a lesser extent [2].

## Orthologs
  sterol 12-alpha-hydroxylase (CYP8B1, K07431): human CYP8B1

## History
  EC 1.14.14.139 created 2005 as EC 1.14.13.96, transferred 2018 to EC 1.14.14.139 (EC 1.14.18.8 created 2005 as EC 1.14.13.95, transferred 2015 to EC 1.14.18.8, incorporated 2020) , modified 2020

## References
  Hansson R and Wikvall K. Hydroxylations in biosynthesis and metabolism of bile acids. Catalytic properties of different forms of cytochrome P-450. J Biol Chem 255:1643-9 (1980) PMID:6766451
  Hansson R and Wikvall K. Hydroxylations in biosynthesis of bile acids. Cytochrome P-450 LM4 and 12alpha-hydroxylation of 5beta-cholestane-3alpha, 7alpha-diol. Eur J Biochem 125:423-9 (1982) PMID:6811268
  Ishida H et al. Purification and characterization of 7 alpha-hydroxy-4-cholesten-3-one 12 alpha-hydroxylase. J Biol Chem 267:21319-23 (1992) PMID:1400444
  Eggertsen G et al. Molecular cloning and expression of rabbit sterol 12alpha-hydroxylase. J Biol Chem 271:32269-75 (1996) PMID:8943286
  Lundell K and Wikvall K. Gene structure of pig sterol 12alpha-hydroxylase (CYP8B1) and expression in fetal liver: comparison with expression of taurochenodeoxycholic acid 6alpha-hydroxylase (CYP4A21). Biochim Biophys Acta 1634:86-96 (2003) PMID:14643796
  del Castillo-Olivares A and Gil G. Alpha 1-fetoprotein transcription factor is required for the expression of sterol 12alpha -hydroxylase, the specific enzyme for cholic acid synthesis. Potential role in the bile acid-mediated regulation of gene transcription. J Biol Chem 275:17793-9 (2000) PMID:10747975
  Yang Y et al. On the mechanism of bile acid inhibition of rat sterol 12alpha-hydroxylase gene (CYP8B1) transcription: roles of alpha-fetoprotein transcription factor and hepatocyte nuclear factor 4alpha. Biochim Biophys Acta 1583:63-73 (2002) PMID:12069850
  Russell DW. The enzymes, regulation, and genetics of bile acid synthesis. Annu Rev Biochem 72:137-74 (2003) PMID:12543708
  Fan L et al. Conversion of chenodeoxycholic acid to cholic acid by human CYP8B1. Biol Chem 400:625-628 (2019) PMID:30465713
